Tcof1 (MGI:MGI:892003)
GO-CAM causal activity model. Organism: Mus musculus.

Annotated activities:
- Tcof1 acts causally upstream of or within nucleolar large rRNA transcription by RNA polymerase I [mutant phenotype: PMID 15249688]
Other statements:
- Tcof1 (located in nucleolus) [sequence orthology: GO_REF:0000008]